Organism: Homo sapiens
EC: 3.4.22.-
Location: Nucleus
General function: Involved in calcium-dependent cysteine-type endopeptidase activity
Specific function: Calcium-regulated non-lysosomal thiol-protease
Domains: Calpain_III (PF01067), Peptidase_C2 (PF00648), MIT (PF04212)

Associated metabolites:
Calcium

Gene Ontology:
Component: intracellular; cell part
Function: calcium-dependent cysteine-type endopeptidase activity; cysteine-type endopeptidase activity; endopeptidase activity; peptidase activity, acting on l-amino acid peptides; peptidase activity; hydrolase activity; catalytic activity
Process: macromolecule metabolic process; metabolic process; protein metabolic process; proteolysis

References:
PMID 11342116

Protein: Calpain-7 (gene CAPN7, UniProt Q9Y6W3, HMDBP07547, locus 3p24); also called PalB homolog, PalBH